The Pyridyl-linked Benzimidazolyl hydrazone H+/Cl−coTransporter (P-BH-T) Family (TC 2.B.105)

Transporter Classification Database family. Class 2: Electrochemical Potential-driven Transporters; subclass 2.B: Nonribosomally synthesized porters.

The Pyridyl-linked Benzimidazolyl hydrazone H+/Cl coTransporter (P-BH-T) Family

Pinaki Talukdar and co-workers reported pyridyl-linked benzimidazolyl hydrazones 11–13 as H+/Cl co-transporters (top figure below; Mondal et al. 2021). The pyridyl N in the more favourable imino tautomer gets protonated, enhancing the chloride affinity of the molecule. The efficiency of the HCl transporter (11) with an EC50 value of 0.000022 mol% is 5-fold higher than that of the natural transporter prodigiosin.

Protonation of the pyridine N-center gives rise to transport of HCl by transporter 11.

Pinaki Talukdar and the group have reported bis(amido)imidazole (14) that transports the Cl ion in its protonated form (Shinde and Talukdar 2019). H NMR binding studies with the deprotonated form showed negligible binding of the Cl ion. The protonated receptor 14a·HPF6 showed anion binding with the affinities following the trend Cl (Ka = 8041 ± 55 M−1) > Br (Ka = 7215 ± 256 M−1) > I (Ka = 2245 ± 187 M−1). Imidazole N can be protonated under physiological conditions as it has a pKa of ∼6.4–7.0. The most efficient chloride transporter 14a has an EC50 value of 8.73 mol% with a selectivity order of Cl > F ≈ AcO > SCN > I ≈ Br > ClO4 > NO3. Mechanistic studies showed H+/Cl symport via a carrier mechanism.

Bis(amido)imidazole derivatives show H+/Cl co-transport in the protonated state.